Curated chemical-gene interactions, Comparative Toxicogenomics Database (part 3 of 27)
Organism: Mus musculus

- [the compound deficiency co-treated with Choline deficiency co-treated with Folic Acid deficiency] results in decreased methylation of ASH2L gene (PMID 20938992)
- [the compound deficiency co-treated with Choline deficiency co-treated with Folic Acid deficiency] results in increased methylation of ASIC2 gene (PMID 20938992)
- [the compound deficiency co-treated with Choline deficiency co-treated with Folic Acid deficiency] results in decreased methylation of ASNS gene (PMID 20938992)
- [the compound deficiency co-treated with Choline deficiency co-treated with Folic Acid deficiency] results in decreased methylation of ASPH gene (PMID 20938992)
- [the compound deficiency co-treated with Choline deficiency co-treated with Folic Acid deficiency] results in increased methylation of ASPSCR1 gene (PMID 20938992)
- [the compound deficiency co-treated with Choline deficiency co-treated with Folic Acid deficiency] results in increased expression of ASRGL1 mRNA (PMID 20938992)
- [the compound deficiency co-treated with Choline deficiency co-treated with Folic Acid deficiency] results in decreased expression of ASS1 mRNA (PMID 20938992)
- [the compound deficiency co-treated with Choline deficiency co-treated with Folic Acid deficiency] results in decreased methylation of ASXL1 gene (PMID 20938992)
- [the compound deficiency co-treated with Choline deficiency co-treated with Folic Acid deficiency] results in increased methylation of ASXL2 gene (PMID 20938992)
- [the compound deficiency co-treated with Choline deficiency co-treated with Folic Acid deficiency] results in increased methylation of ATE1 gene (PMID 20938992)
- [the compound deficiency co-treated with Choline deficiency co-treated with Folic Acid deficiency] results in decreased methylation of ATF2 gene (PMID 20938992)
- [the compound deficiency co-treated with Choline deficiency co-treated with Folic Acid deficiency] results in increased expression of ATF3 mRNA (PMID 20938992)
- [the compound deficiency co-treated with Choline deficiency co-treated with Folic Acid deficiency] results in increased expression of ATF5 mRNA (PMID 20938992)
- [the compound deficiency co-treated with Choline deficiency co-treated with Folic Acid deficiency] results in decreased methylation of ATF6B gene (PMID 20938992)
- [the compound deficiency co-treated with Choline deficiency co-treated with Folic Acid deficiency] results in increased methylation of ATF7IP gene (PMID 20938992)
- [the compound deficiency co-treated with Choline deficiency co-treated with Folic Acid deficiency] results in decreased expression of ATG3 mRNA (PMID 20938992)
- [the compound deficiency co-treated with Choline deficiency co-treated with Folic Acid deficiency] results in increased methylation of ATN1 gene (PMID 20938992)
- [the compound deficiency co-treated with Choline deficiency co-treated with Folic Acid deficiency] results in increased methylation of ATP10A gene (PMID 20938992)
- [the compound deficiency co-treated with Choline deficiency co-treated with Folic Acid deficiency] results in increased expression of ATP10D mRNA (PMID 20938992)
- [the compound deficiency co-treated with Choline deficiency co-treated with Folic Acid deficiency] results in decreased expression of ATP11B mRNA (PMID 20938992)
- [the compound deficiency co-treated with Choline deficiency co-treated with Folic Acid deficiency] results in increased methylation of and results in decreased expression of ATP11B (PMID 20938992)
- [the compound deficiency co-treated with Choline deficiency co-treated with Folic Acid deficiency] results in increased methylation of ATP11B gene (PMID 20938992)
- [the compound deficiency co-treated with Choline deficiency co-treated with Folic Acid deficiency] results in increased expression of ATP1A2 mRNA (PMID 20938992)
- [the compound deficiency co-treated with Choline deficiency co-treated with Folic Acid deficiency] results in increased expression of ATP1A3 mRNA (PMID 20938992)
- [the compound deficiency co-treated with Choline deficiency co-treated with Folic Acid deficiency] results in increased methylation of ATP1A3 gene (PMID 20938992)
- [the compound deficiency co-treated with Choline deficiency co-treated with Folic Acid deficiency] results in increased methylation of ATP1B1 gene (PMID 20938992)
- [the compound deficiency co-treated with Choline deficiency co-treated with Folic Acid deficiency] results in increased methylation of ATP2A2 gene (PMID 20938992)
- [the compound deficiency co-treated with Choline deficiency co-treated with Folic Acid deficiency] results in increased expression of ATP2B2 mRNA (PMID 20938992)
- [the compound deficiency co-treated with Choline deficiency co-treated with Folic Acid deficiency] results in decreased methylation of ATP5F1B gene (PMID 20938992)
- [the compound deficiency co-treated with Choline deficiency co-treated with Folic Acid deficiency] results in increased methylation of ATP5F1D gene (PMID 20938992)
- [the compound deficiency co-treated with Choline deficiency co-treated with Folic Acid deficiency] results in increased expression of ATP5IF1 mRNA (PMID 20938992)
- [the compound deficiency co-treated with Choline deficiency co-treated with Folic Acid deficiency] results in increased expression of ATP6V0A1 mRNA (PMID 20938992)
- [the compound deficiency co-treated with Choline deficiency co-treated with Folic Acid deficiency] results in decreased methylation of ATP6V0C gene (PMID 20938992)
- [the compound deficiency co-treated with Choline deficiency co-treated with Folic Acid deficiency] results in increased expression of ATP6V0D2 mRNA (PMID 20938992)
- [the compound deficiency co-treated with Choline deficiency co-treated with Folic Acid deficiency] results in increased expression of ATP6V0E2 mRNA (PMID 20938992)
- [the compound deficiency co-treated with Choline deficiency co-treated with Folic Acid deficiency] results in increased methylation of ATP6V1C2 gene (PMID 20938992)
- [the compound deficiency co-treated with Choline deficiency co-treated with Folic Acid deficiency] results in decreased methylation of ATP8B1 gene (PMID 20938992)
- [the compound deficiency co-treated with Choline deficiency co-treated with Folic Acid deficiency] results in decreased expression of ATRNL1 mRNA (PMID 20938992)
- [the compound deficiency co-treated with Choline deficiency co-treated with Folic Acid deficiency] results in decreased methylation of ATXN7L2 gene (PMID 20938992)
- [the compound deficiency co-treated with Choline deficiency co-treated with Folic Acid deficiency] results in decreased methylation of and results in increased expression of AURKB (PMID 20938992)
- [the compound deficiency co-treated with Choline deficiency co-treated with Folic Acid deficiency] results in decreased methylation of AURKB gene (PMID 20938992)
- [the compound deficiency co-treated with Choline deficiency co-treated with Folic Acid deficiency] results in increased expression of AURKB mRNA (PMID 20938992)
- [the compound deficiency co-treated with Choline deficiency co-treated with Folic Acid deficiency] results in increased expression of AUTS2 mRNA (PMID 20938992)
- [the compound deficiency co-treated with Choline deficiency co-treated with Folic Acid deficiency] results in increased expression of AVPI1 mRNA (PMID 20938992)
- [the compound deficiency co-treated with Choline deficiency co-treated with Folic Acid deficiency] results in increased methylation of AXIN2 gene (PMID 20938992)
- [the compound deficiency co-treated with Choline deficiency co-treated with Folic Acid deficiency] results in decreased expression of AXUD1 mRNA (PMID 20938992)
- [the compound deficiency co-treated with Choline deficiency co-treated with Folic Acid deficiency] results in decreased methylation of AZIN1 gene (PMID 20938992)
- [the compound deficiency co-treated with Choline deficiency co-treated with Folic Acid deficiency] results in decreased expression of AZIN2 mRNA (PMID 20938992)
- [the compound deficiency co-treated with Choline deficiency co-treated with Folic Acid deficiency] results in increased expression of B3GALNT1 mRNA (PMID 20938992)
- [the compound deficiency co-treated with Choline deficiency co-treated with Folic Acid deficiency] results in increased expression of B3GALT4 mRNA (PMID 20938992)
- [the compound deficiency co-treated with Choline deficiency co-treated with Folic Acid deficiency] results in increased expression of B3GALT6 mRNA (PMID 20938992)
- [the compound deficiency co-treated with Choline deficiency co-treated with Folic Acid deficiency] results in decreased methylation of B3GNT2 gene (PMID 20938992)
- [the compound deficiency co-treated with Choline deficiency co-treated with Folic Acid deficiency] results in increased expression of B3GNT8 mRNA (PMID 20938992)
- [the compound deficiency co-treated with Choline deficiency co-treated with Folic Acid deficiency] results in decreased methylation of B4GALNT1 gene (PMID 20938992)
- [the compound deficiency co-treated with Choline deficiency co-treated with Folic Acid deficiency] results in increased methylation of B4GALNT2 gene (PMID 20938992)
- [the compound deficiency co-treated with Choline deficiency co-treated with Folic Acid deficiency] results in increased methylation of B4GALNT4 gene (PMID 20938992)
- [the compound deficiency co-treated with Choline deficiency co-treated with Folic Acid deficiency] results in increased expression of B4GALT2 mRNA (PMID 20938992)
- [the compound deficiency co-treated with Choline deficiency co-treated with Folic Acid deficiency] results in increased expression of B4GALT6 mRNA (PMID 20938992)
- [the compound deficiency co-treated with Choline deficiency co-treated with Folic Acid deficiency] results in increased expression of B9D1 mRNA (PMID 20938992)
- [the compound deficiency co-treated with Choline deficiency co-treated with Folic Acid deficiency] results in increased methylation of BACE1 gene (PMID 20938992)
- [the compound deficiency co-treated with Choline deficiency co-treated with Folic Acid deficiency] results in decreased methylation of BACH2 gene (PMID 20938992)
- [the compound deficiency co-treated with Choline deficiency co-treated with Folic Acid deficiency] results in increased methylation of and results in decreased expression of BAG6 (PMID 20938992)
- [the compound deficiency co-treated with Choline deficiency co-treated with Folic Acid deficiency] results in increased methylation of BAG6 gene (PMID 20938992)
- [the compound deficiency co-treated with Choline deficiency co-treated with Folic Acid deficiency] results in decreased expression of BAHCC1 mRNA (PMID 20938992)
- [the compound deficiency co-treated with Choline deficiency co-treated with Folic Acid deficiency] results in decreased methylation of BAHCC1 gene (PMID 20938992)
- [the compound deficiency co-treated with Choline deficiency co-treated with Folic Acid deficiency] results in increased methylation of BAHD1 gene (PMID 20938992)
- [the compound deficiency co-treated with Choline deficiency co-treated with Folic Acid deficiency] results in decreased methylation of and results in increased expression of BAIAP2 (PMID 20938992)
- [the compound deficiency co-treated with Choline deficiency co-treated with Folic Acid deficiency] results in decreased methylation of BAIAP2 gene (PMID 20938992)
- [the compound deficiency co-treated with Choline deficiency co-treated with Folic Acid deficiency] results in increased expression of BAIAP2 mRNA (PMID 20938992)
- [the compound deficiency co-treated with Choline deficiency co-treated with Folic Acid deficiency] results in decreased methylation of and results in increased expression of BAMBI (PMID 20938992)
- [the compound deficiency co-treated with Choline deficiency co-treated with Folic Acid deficiency] results in decreased methylation of BAMBI gene (PMID 20938992)
- [the compound deficiency co-treated with Choline deficiency co-treated with Folic Acid deficiency] results in increased expression of BAMBI mRNA (PMID 20938992)
- [the compound deficiency co-treated with Choline deficiency co-treated with Folic Acid deficiency] results in increased methylation of BAP1 gene (PMID 20938992)
- [the compound deficiency co-treated with Choline deficiency co-treated with Folic Acid deficiency] results in increased methylation of BARHL2 gene (PMID 20938992)
- [the compound deficiency co-treated with Choline deficiency co-treated with Folic Acid deficiency] results in increased methylation of BARX1 gene (PMID 20938992)
- [the compound deficiency co-treated with Choline deficiency co-treated with Folic Acid deficiency] results in decreased methylation of BARX2 gene (PMID 20938992)
- [the compound deficiency co-treated with Choline deficiency co-treated with Folic Acid deficiency] results in increased expression of BATF mRNA (PMID 20938992)
- [the compound deficiency co-treated with Choline deficiency co-treated with Dietary Fats co-treated with cyanoginosin LR] results in increased expression of BAX protein (PMID 34416350)
- [the compound deficiency co-treated with Choline deficiency co-treated with Folic Acid deficiency] results in decreased methylation of BAZ1B gene (PMID 20938992)
- [the compound deficiency co-treated with Choline deficiency co-treated with Folic Acid deficiency] results in increased methylation of BAZ2A gene (PMID 20938992)
- [the compound deficiency co-treated with Choline deficiency co-treated with Folic Acid deficiency] results in decreased methylation of BBC3 gene (PMID 20938992)
- [the compound deficiency co-treated with Choline deficiency co-treated with Folic Acid deficiency] results in decreased methylation of BBS4 gene (PMID 20938992)
- [the compound deficiency co-treated with Choline deficiency co-treated with Folic Acid deficiency] results in increased expression of BCAM mRNA (PMID 20938992)
- [the compound deficiency co-treated with Choline deficiency co-treated with Folic Acid deficiency] results in decreased methylation of BCAN gene (PMID 20938992)
- [the compound deficiency co-treated with Choline deficiency co-treated with Folic Acid deficiency] results in decreased methylation of BCAR1 gene (PMID 20938992)
- [the compound deficiency co-treated with Choline deficiency co-treated with Folic Acid deficiency] results in decreased methylation of BCAR3 gene (PMID 20938992)
- [the compound deficiency co-treated with Choline deficiency co-treated with Folic Acid deficiency] results in increased methylation of BCDIN3D gene (PMID 20938992)
- [the compound deficiency co-treated with Choline deficiency co-treated with Folic Acid deficiency] results in decreased methylation of BCL11A gene (PMID 20938992)
- [the compound deficiency co-treated with Choline deficiency co-treated with Dietary Fats co-treated with cyanoginosin LR] results in decreased expression of BCL2 protein (PMID 34416350)
- [the compound deficiency co-treated with Choline deficiency co-treated with Folic Acid deficiency] results in decreased methylation of and results in increased expression of BCL2 (PMID 20938992)
- [the compound deficiency co-treated with Choline deficiency co-treated with Folic Acid deficiency] results in decreased methylation of BCL2 gene (PMID 20938992)
- [the compound deficiency co-treated with Choline deficiency co-treated with Folic Acid deficiency] results in increased expression of BCL2 mRNA (PMID 20938992)
- NLRP3 protein affects the reaction [[the compound deficiency co-treated with Choline deficiency co-treated with Dietary Fats co-treated with cyanoginosin LR] results in decreased expression of BCL2 protein] (PMID 34416350)
- [the compound deficiency co-treated with Choline deficiency co-treated with Folic Acid deficiency] results in increased expression of BCL2A1B mRNA (PMID 20938992)
- [the compound deficiency co-treated with Choline deficiency co-treated with Folic Acid deficiency] results in increased expression of BCL2A1C mRNA (PMID 20938992)
- [the compound deficiency co-treated with Choline deficiency co-treated with Folic Acid deficiency] results in increased expression of BCL2L14 mRNA (PMID 20938992)
- [the compound deficiency co-treated with Choline deficiency co-treated with Folic Acid deficiency] results in increased expression of BCL2L2 mRNA (PMID 20938992)
- [the compound deficiency co-treated with Choline deficiency co-treated with Folic Acid deficiency] results in increased methylation of BCLAF1 gene (PMID 20938992)
- [the compound deficiency co-treated with Choline deficiency co-treated with Folic Acid deficiency] results in decreased methylation of BCOR gene (PMID 20938992)
- [the compound deficiency co-treated with Choline deficiency co-treated with Folic Acid deficiency] results in decreased expression of BCORL1 mRNA (PMID 20938992)
- [the compound deficiency co-treated with Choline deficiency co-treated with Folic Acid deficiency] results in decreased methylation of BDNF gene (PMID 20938992)
- [the compound deficiency co-treated with Choline deficiency co-treated with Folic Acid deficiency] results in increased methylation of BECN1 gene (PMID 20938992)
- [the compound deficiency co-treated with Choline deficiency co-treated with Folic Acid deficiency] results in increased expression of BEST1 mRNA (PMID 20938992)
- [the compound deficiency co-treated with Choline deficiency co-treated with Folic Acid deficiency] results in increased expression of BEX1 mRNA (PMID 20938992)
- [the compound deficiency co-treated with Choline deficiency co-treated with Folic Acid deficiency] results in increased expression of BEX2 mRNA (PMID 20938992)
- [the compound deficiency co-treated with Choline deficiency co-treated with Folic Acid deficiency] results in increased expression of BEX3 mRNA (PMID 20938992)
- [the compound deficiency co-treated with Choline deficiency co-treated with Folic Acid deficiency] results in increased expression of BEX4 mRNA (PMID 20938992)
- [the compound deficiency co-treated with Choline deficiency co-treated with Folic Acid deficiency] results in increased expression of BGLAP3 mRNA (PMID 20938992)
- [the compound deficiency co-treated with Choline deficiency co-treated with Folic Acid deficiency] results in increased expression of BHLHA15 mRNA (PMID 20938992)
- [the compound deficiency co-treated with Choline deficiency co-treated with Folic Acid deficiency] results in increased expression of BHLHB9 mRNA (PMID 20938992)
- [the compound deficiency co-treated with Choline deficiency co-treated with Folic Acid deficiency] results in decreased methylation of BHLHE41 gene (PMID 20938992)
- [Choline deficiency co-treated with Folic Acid deficiency co-treated with the compound deficiency] results in decreased expression of BHMT mRNA (PMID 29127188)
- [the compound deficiency co-treated with Choline deficiency co-treated with Folic Acid deficiency] results in increased expression of BICC1 mRNA (PMID 20938992)
- [the compound deficiency co-treated with Choline deficiency co-treated with Folic Acid deficiency] results in decreased methylation of BIN1 gene (PMID 20938992)
- [the compound deficiency co-treated with Choline deficiency co-treated with Folic Acid deficiency] results in increased expression of BLNK mRNA (PMID 20938992)
- [the compound deficiency co-treated with Choline deficiency co-treated with Folic Acid deficiency] results in decreased methylation of BLOC1S5 gene (PMID 20938992)
- [the compound deficiency co-treated with Choline deficiency co-treated with Folic Acid deficiency] results in decreased methylation of BLTP3A gene (PMID 20938992)
- [Choline deficiency co-treated with Folic Acid deficiency co-treated with the compound deficiency] results in increased expression of BMAL1 mRNA (PMID 29127188)
- [the compound deficiency co-treated with Choline deficiency co-treated with Folic Acid deficiency] results in increased methylation of BMP4 gene (PMID 20938992)
- [the compound deficiency co-treated with Choline deficiency co-treated with Folic Acid deficiency] results in decreased methylation of and results in increased expression of BMP8B (PMID 20938992)
- [the compound deficiency co-treated with Choline deficiency co-treated with Folic Acid deficiency] results in decreased methylation of BMP8B gene (PMID 20938992)
- [the compound deficiency co-treated with Choline deficiency co-treated with Folic Acid deficiency] results in increased expression of BMP8B mRNA (PMID 20938992)
- [the compound deficiency co-treated with Choline deficiency co-treated with Folic Acid deficiency] results in increased expression of BMPER mRNA (PMID 20938992)
- [the compound deficiency co-treated with Choline deficiency co-treated with Folic Acid deficiency] results in decreased methylation of BMPR2 gene (PMID 20938992)
- [the compound deficiency co-treated with Choline deficiency co-treated with Folic Acid deficiency] results in decreased methylation of BMS1 gene (PMID 20938992)
- [the compound deficiency co-treated with Choline deficiency co-treated with Folic Acid deficiency] results in decreased methylation of BNC1 gene (PMID 20938992)
- [the compound deficiency co-treated with Choline deficiency co-treated with Folic Acid deficiency] results in increased methylation of BNIP1 gene (PMID 20938992)
- [the compound deficiency co-treated with Choline deficiency co-treated with Folic Acid deficiency] results in increased expression of BOC mRNA (PMID 20938992)
- [the compound deficiency co-treated with Choline deficiency co-treated with Folic Acid deficiency] results in increased methylation of BPHL gene (PMID 20938992)
- [the compound deficiency co-treated with Choline deficiency co-treated with Folic Acid deficiency] results in increased expression of BPNT2 mRNA (PMID 20938992)
- [the compound deficiency co-treated with Choline deficiency co-treated with Folic Acid deficiency] results in increased expression of BRCA1 mRNA (PMID 20938992)
- [the compound deficiency co-treated with Choline deficiency co-treated with Folic Acid deficiency] results in decreased methylation of BRCA2 gene (PMID 20938992)
- [the compound deficiency co-treated with Choline deficiency co-treated with Folic Acid deficiency] results in decreased methylation of BRD3 gene (PMID 20938992)
- [the compound deficiency co-treated with Choline deficiency co-treated with Folic Acid deficiency] results in decreased methylation of BRD7 gene (PMID 20938992)
- [the compound deficiency co-treated with Choline deficiency co-treated with Folic Acid deficiency] results in increased methylation of BRMS1 gene (PMID 20938992)
- [the compound deficiency co-treated with Choline deficiency co-treated with Folic Acid deficiency] results in increased methylation of BRSK2 gene (PMID 20938992)
- [the compound deficiency co-treated with Choline deficiency co-treated with Folic Acid deficiency] results in increased expression of BSPRY mRNA (PMID 20938992)
- [the compound deficiency co-treated with Choline deficiency co-treated with Folic Acid deficiency] results in increased methylation of BTG2 gene (PMID 20938992)
- [the compound deficiency co-treated with Choline deficiency co-treated with Folic Acid deficiency] results in increased expression of BTG3 mRNA (PMID 20938992)
- [the compound deficiency co-treated with Choline deficiency co-treated with Folic Acid deficiency] results in increased expression of BTK mRNA (PMID 20938992)
- [the compound deficiency co-treated with Choline deficiency co-treated with Folic Acid deficiency] results in increased methylation of BTN1A1 gene (PMID 20938992)
- [the compound deficiency co-treated with Choline deficiency co-treated with Folic Acid deficiency] results in increased expression of BUB1 mRNA (PMID 20938992)
- [the compound deficiency co-treated with Choline deficiency co-treated with Folic Acid deficiency] results in increased expression of BUB1B mRNA (PMID 20938992)
- [the compound deficiency co-treated with Choline deficiency co-treated with Folic Acid deficiency] results in decreased methylation of BZW1 gene (PMID 20938992)
- [the compound deficiency co-treated with Choline deficiency co-treated with Folic Acid deficiency] results in increased expression of BZW2 mRNA (PMID 20938992)
- [the compound deficiency co-treated with Choline deficiency co-treated with Folic Acid deficiency] results in increased expression of C1QB mRNA (PMID 20938992)
- [the compound deficiency co-treated with Choline deficiency co-treated with Folic Acid deficiency] results in increased expression of C1QTNF4 mRNA (PMID 20938992)
- [the compound deficiency co-treated with Choline deficiency co-treated with Folic Acid deficiency] results in increased expression of C1QTNF6 mRNA (PMID 20938992)
- [the compound deficiency co-treated with Choline deficiency co-treated with Folic Acid deficiency] results in increased expression of C1QTNF7 mRNA (PMID 20938992)
- [the compound deficiency co-treated with Choline deficiency co-treated with Folic Acid deficiency] results in decreased expression of C1R mRNA (PMID 20938992)
- [the compound deficiency co-treated with Choline deficiency co-treated with Folic Acid deficiency] results in decreased expression of C1S mRNA (PMID 20938992)
- [the compound deficiency co-treated with Choline deficiency co-treated with Folic Acid deficiency] results in increased expression of C3AR1 mRNA (PMID 20938992)
- [the compound deficiency co-treated with Choline deficiency co-treated with Folic Acid deficiency] results in decreased expression of C4B mRNA (PMID 20938992)
- [the compound deficiency co-treated with Choline deficiency co-treated with Folic Acid deficiency] results in increased methylation of CABIN1 gene (PMID 20938992)
- [the compound deficiency co-treated with Choline deficiency co-treated with Folic Acid deficiency] results in decreased expression of CABLES2 mRNA (PMID 20938992)
- [the compound deficiency co-treated with Choline deficiency co-treated with Folic Acid deficiency] results in decreased methylation of CACNA1A gene (PMID 20938992)
- [the compound deficiency co-treated with Choline deficiency co-treated with Folic Acid deficiency] results in decreased methylation of CACNA1B gene (PMID 20938992)
- [the compound deficiency co-treated with Choline deficiency co-treated with Folic Acid deficiency] results in increased methylation of CACNA1G gene (PMID 20938992)
- [the compound deficiency co-treated with Choline deficiency co-treated with Folic Acid deficiency] results in increased expression of CACNA2D1 mRNA (PMID 20938992)
- [the compound deficiency co-treated with Choline deficiency co-treated with Folic Acid deficiency] results in decreased methylation of CACNB2 gene (PMID 20938992)
- [the compound deficiency co-treated with Choline deficiency co-treated with Folic Acid deficiency] results in increased expression of CACNB3 mRNA (PMID 20938992)
- [the compound deficiency co-treated with Choline deficiency co-treated with Folic Acid deficiency] results in increased methylation of CADPS gene (PMID 20938992)
- [the compound deficiency co-treated with Choline deficiency co-treated with Folic Acid deficiency] results in decreased methylation of CADPS2 gene (PMID 20938992)
- [the compound deficiency co-treated with Choline deficiency co-treated with Folic Acid deficiency] results in increased expression of CALML4 mRNA (PMID 20938992)
- [the compound deficiency co-treated with Choline deficiency co-treated with Folic Acid deficiency] results in decreased methylation of CALN1 gene (PMID 20938992)
- [the compound deficiency co-treated with Choline deficiency co-treated with Folic Acid deficiency] results in decreased expression of CALR mRNA (PMID 20938992)
- [the compound deficiency co-treated with Choline deficiency co-treated with Folic Acid deficiency] results in decreased methylation of CALY gene (PMID 20938992)
- [the compound deficiency co-treated with Choline deficiency co-treated with Folic Acid deficiency] results in increased expression of CAMK2D mRNA (PMID 20938992)
- [the compound deficiency co-treated with Choline deficiency co-treated with Folic Acid deficiency] results in increased methylation of CAMK2N1 gene (PMID 20938992)
- [the compound deficiency co-treated with Choline deficiency co-treated with Folic Acid deficiency] results in decreased methylation of and results in increased expression of CAMKK1 (PMID 20938992)
- [the compound deficiency co-treated with Choline deficiency co-treated with Folic Acid deficiency] results in decreased methylation of CAMKK1 gene (PMID 20938992)
- [the compound deficiency co-treated with Choline deficiency co-treated with Folic Acid deficiency] results in increased expression of CAMKK1 mRNA (PMID 20938992)
- [the compound deficiency co-treated with Choline deficiency co-treated with Folic Acid deficiency] results in increased methylation of CAMSAP1 gene (PMID 20938992)
- [the compound deficiency co-treated with Choline deficiency co-treated with Folic Acid deficiency] results in increased methylation of CAMSAP2 gene (PMID 20938992)
- [the compound deficiency co-treated with Choline deficiency co-treated with Folic Acid deficiency] results in increased methylation of CAMTA1 gene (PMID 20938992)
- [the compound deficiency co-treated with Choline deficiency co-treated with Folic Acid deficiency] results in increased expression of CAND2 mRNA (PMID 20938992)

Compound: Methionine (MeSH D008715)
